3-hydroxyoctadecanoyl-CoA
Type: small molecule
Organism: Homo sapiens
Identifier: CHEBI:50583

Curated causal relations that act on it:
- ELOVL (protein family: ELOVL7, ELOVL1, ELOVL4, ELOVL6, ELOVL3, ELOVL2, ELOVL5) up-regulates the quantity of 3-hydroxyoctadecanoyl-CoA (small molecule) by chemical modification.
  Evidence (PMID 31616255; Homo sapiens): The ELOVL family of enzymes in mammals is comprised of seven members that all reside in the endoplasmic reticulum (ER) and are thought to form a multimeric complex. Together, the ELOVL family is responsible for the elongation of saturated and unsaturated fatty acids.Fatty acid elongation occurs by cycling through a four step process (condensation, reduction, dehydration, and reduction), with two carbon atoms added through each cycle.
- ELOVL1 (Very long chain fatty acid elongase 1) up-regulates the quantity of 3-hydroxyoctadecanoyl-CoA (small molecule) by chemical modification.
  Evidence (PMID 31616255; Homo sapiens): The ELOVL family of enzymes in mammals is comprised of seven members that all reside in the endoplasmic reticulum (ER) and are thought to form a multimeric complex. Together, the ELOVL family is responsible for the elongation of saturated and unsaturated fatty acids.Fatty acid elongation occurs by cycling through a four step process (condensation, reduction, dehydration, and reduction), with two carbon atoms added through each cycle.
- ELOVL2 (Very long chain fatty acid elongase 2) up-regulates the quantity of 3-hydroxyoctadecanoyl-CoA (small molecule) by chemical modification.
  Evidence (PMID 31616255; Homo sapiens): The ELOVL family of enzymes in mammals is comprised of seven members that all reside in the endoplasmic reticulum (ER) and are thought to form a multimeric complex. Together, the ELOVL family is responsible for the elongation of saturated and unsaturated fatty acids.Fatty acid elongation occurs by cycling through a four step process (condensation, reduction, dehydration, and reduction), with two carbon atoms added through each cycle.
- ELOVL3 (Very long chain fatty acid elongase 3) up-regulates the quantity of 3-hydroxyoctadecanoyl-CoA (small molecule) by chemical modification.
  Evidence (PMID 31616255; Homo sapiens): The ELOVL family of enzymes in mammals is comprised of seven members that all reside in the endoplasmic reticulum (ER) and are thought to form a multimeric complex. Together, the ELOVL family is responsible for the elongation of saturated and unsaturated fatty acids.Fatty acid elongation occurs by cycling through a four step process (condensation, reduction, dehydration, and reduction), with two carbon atoms added through each cycle.
- ELOVL4 (Very long chain fatty acid elongase 4) up-regulates the quantity of 3-hydroxyoctadecanoyl-CoA (small molecule) by chemical modification.
  Evidence (PMID 31616255; Homo sapiens): The ELOVL family of enzymes in mammals is comprised of seven members that all reside in the endoplasmic reticulum (ER) and are thought to form a multimeric complex. Together, the ELOVL family is responsible for the elongation of saturated and unsaturated fatty acids.Fatty acid elongation occurs by cycling through a four step process (condensation, reduction, dehydration, and reduction), with two carbon atoms added through each cycle.
- ELOVL5 (Very long chain fatty acid elongase 5) up-regulates the quantity of 3-hydroxyoctadecanoyl-CoA (small molecule) by chemical modification.
  Evidence (PMID 31616255; Homo sapiens): The ELOVL family of enzymes in mammals is comprised of seven members that all reside in the endoplasmic reticulum (ER) and are thought to form a multimeric complex. Together, the ELOVL family is responsible for the elongation of saturated and unsaturated fatty acids.Fatty acid elongation occurs by cycling through a four step process (condensation, reduction, dehydration, and reduction), with two carbon atoms added through each cycle.
- ELOVL6 (Very long chain fatty acid elongase 6) up-regulates the quantity of 3-hydroxyoctadecanoyl-CoA (small molecule) by chemical modification.
  Evidence (PMID 31616255; Homo sapiens): The ELOVL family of enzymes in mammals is comprised of seven members that all reside in the endoplasmic reticulum (ER) and are thought to form a multimeric complex. Together, the ELOVL family is responsible for the elongation of saturated and unsaturated fatty acids.Fatty acid elongation occurs by cycling through a four step process (condensation, reduction, dehydration, and reduction), with two carbon atoms added through each cycle.
- ELOVL7 (Very long chain fatty acid elongase 7) up-regulates the quantity of 3-hydroxyoctadecanoyl-CoA (small molecule) by chemical modification.
  Evidence (PMID 31616255; Homo sapiens): The ELOVL family of enzymes in mammals is comprised of seven members that all reside in the endoplasmic reticulum (ER) and are thought to form a multimeric complex. Together, the ELOVL family is responsible for the elongation of saturated and unsaturated fatty acids.Fatty acid elongation occurs by cycling through a four step process (condensation, reduction, dehydration, and reduction), with two carbon atoms added through each cycle.
- palmitoyl-CoA (small molecule) up-regulates the quantity of 3-hydroxyoctadecanoyl-CoA (small molecule) as its precursor.
  Evidence (PMID 31616255; Homo sapiens): The ELOVL family of enzymes in mammals is comprised of seven members that all reside in the endoplasmic reticulum (ER) and are thought to form a multimeric complex. Together, the ELOVL family is responsible for the elongation of saturated and unsaturated fatty acids.Fatty acid elongation occurs by cycling through a four step process (condensation, reduction, dehydration, and reduction), with two carbon atoms added through each cycle.